Type: protein
Organism: Homo sapiens

Targets:
[this protein] up-regulates GRB2 by binding. PMID 7737275, PMID 24098653
[this protein] up-regulates PIK3CG by binding. PMID 18006698

Regulator: CD28
Identifier: P10747
Protein name: T-cell-specific surface glycoprotein CD28